Pathway figure: The regulation of mitochondrial biogenesis
Paper: Fueling Inflamm-Aging through Mitochondrial Dysfunction: Mechanisms and Molecular Targets. Anna Picca, et al. Int J Mol Sci. 2017 May;18(5):933. PMC5454846, Figure 1
Text mining of the figure suggests these Mus musculus genes: Nfe2l1, Nfe2l2, Tfam

Caption: Schematic representation of the regulation of mitochondrial biogenesis. In response to external stimuli (e.g., skeletal muscle contraction or exercise), the nuclear genome coordinates the expression of nuclear and mitochondrial proteins. This pathway is triggered by the activation of signaling molecules, including AMP-activated protein kinase (AMPK), and converges on the expression of the transcriptional coactivator peroxisome proliferator-activated receptor gamma coactivator-1α (PGC-1α), the master regulator of mitochondrial biogenesis. PGC-1α promotes its own expression as well as that of the nuclear respiratory factor 1 and 2 (NRF-1/2). NRF-1 and 2 bind and up-regulate the expression of nuclear genes encoding mitochondrial proteins as well as the expression of mitochondrial transcription factor A (TFAM), which is subsequently transported into mitochondria. Here, TFAM binds to mitochondrial DNA (mtDNA) and activates the transcription and replication of the mitochondrial genome, a crucial step in the generation of new organelles. TF, transcription factor.
